# Fexofenadine H1-Antihistamine Immune Response Action Pathway (SMP0175123, PW176810)

Organism: Homo sapiens
Category: Metabolite Pathway / Drug Action

## Description
Fexofenadine is a selective H1-antagonist for the symptomatic treatment of seasonal allergic rhinitis and chronic idiopathic urticaria. H1-antihistamines interfere with the agonist action of histamine at the H1 receptor and are administered to attenuate inflammatory process in order to treat conditions such as allergic rhinitis, allergic conjunctivitis, and urticaria. H1-antihistamines act on H1 receptors in T-cells to inhibit the immune response, in blood vessels to constrict dilated blood vessels, and in smooth muscles of lungs and intestines to relax those muscles. H1-antihistamines interfere with the agonist action of histamine at the H1 receptor and are administered to attenuate inflammatory process in order to treat conditions such as allergic rhinitis, allergic conjunctivitis, and urticaria. Reducing the activity of the NF-κB immune response transcription factor through the phospholipase C and the phosphatidylinositol (PIP2) signalling pathways also decreases antigen presentation and the expression of pro-inflammatory cytokines, cell adhesion molecules, and chemotactic factors. Furthermore, lowering calcium ion concentration leads to increased mast cell stability which reduces further histamine release. First-generation antihistamines readily cross the blood-brain barrier and cause sedation and other adverse central nervous system (CNS) effects (e.g. nervousness and insomnia). Second-generation antihistamines are more selective for H1-receptors of the peripheral nervous system (PNS) and do not cross the blood-brain barrier. Consequently, these newer drugs elicit fewer adverse drug reactions.

## Proteins
Nuclear factor NF-kappa-B p105 subunit (NFKB1, P19838); Inositol 1,4,5-trisphosphate receptor type 1 (ITPR1, Q14643); Protein kinase C alpha type (PRKCA, P17252); Voltage-dependent P/Q-type calcium channel subunit alpha-1A (CACNA1A, O00555); Voltage-dependent L-type calcium channel subunit beta-1 (CACNB1, Q02641); Voltage-dependent calcium channel subunit alpha-2/delta-2 (CACNA2D2, Q9NY47); Histamine H1 receptor (HRH1, P35367); Phospholipase

## Genes in the diagram
PRKCB, GNAQ, PLCB1

## Compounds and other labels in the diagram
Antigen; Calcium; diacylglycerol; Fexofenadine; Histamine; Inhibition; Inositol 1,4,5-trisphosphate; Phosphatidylinositol 4,5-bisphosphate; Protein

## References
PMID 22035879, PMID 7913608, PMID 2174351, PMID 29126136, PMID 11118617, PMID 10760467, PMID 9628581, PMID 7945203, PMID 7852357, PMID 7500840, PMID 11176968, PMID 10049321, PMID 8898206, PMID 1385409, PMID 1309651, PMID 7916667, PMID 9880589, PMID 10766861